Organism: Homo sapiens

Regulation collected from pathway and interaction resources:
1. FOXP3 (Forkhead box protein P3) regulates transcription of [this gene product] [HTRIdb; PMID 20554955]

Intercellular roles and location: cell surface, extracellular, intracellular, receptor, transmembrane, transmembrane predicted

Target: ADAM30
Identifier: Q9UKF2
Protein name: Disintegrin and metalloproteinase domain-containing protein 30